The Rim101 pathway mediates a response to lipid stress: adaptation or necrosis
Lipotoxicty in yeast: a focus on plasma membrane signalling and membrane contact sites. Patrick Rockenfeller, et al. FEMS Yeast Res. 2018 Jun;18(4):foy034. PMC5905628, F1

The Rim101 pathway mediates a response to lipid stress: adaptation or necrosis. Lipid stress is sensed by the Rim21-sensing complex consisting of Rim8, Rim9, Rim 21 and Dfg16. The sensing complex triggers activation of the Rim101 pathway which depends on ESCRT III. The cysteine-protease Rim13 cleaves the carboxy-terminus of Rim101 and thus activates it as a transcriptional repressor. Activated Rim101 regulates gene expression of NRG1 and RSB1 among others. RSB1 itself encodes a sphingoid long chain base transporter. Rsb1 also regulates PM-flippase (Yor1) and floppase activities (Dnf1 and Dnf2) via Lem3. This may facilitate adaption to PM-lipid stress or trigger necrotic cell death.

Text mining of the figure suggests these Homo sapiens genes: NRG1, NEO1
